Relations of Homo sapiens CXorf49B in Comparative Toxicogenomics Database, through Pathway Commons

CXorf49B is affected by clozapine [PMID 34122009].